DUX4
Organism: Homo sapiens
Identifier: Q9UBX2
Protein name: Double homeobox protein 4

Regulation collected from pathway and interaction resources:
PITX1 (Pituitary homeobox 1) induces transcription of DUX4 [TRRUST, DoRothEA confidence D; PMID 23206257]

Intercellular roles and location: intracellular